benz(a)acridine
Homo sapiens, Comparative Toxicogenomics Database, MeSH C032894

Interactions in context:
- benz(a)acridine inhibits the reaction [Androgens results in increased activity of AR protein] (PMID 28377212)
